ATP-dependent 6-phosphofructokinase (gene PFKA, UniProt Q1JGH6, HMDBP13274); also called ATP-PFK, Phosphofructokinase, Phosphohexokinase

Organism: Streptococcus pyogenes MGAS10270
EC: 2.7.1.11
Specific function: Catalyzes the phosphorylation of D-fructose 6-phosphate to fructose 1,6-bisphosphate by ATP, the first committing step of glycolysis.
Domains: PFK (PF00365)

Pathways
Biosynthesis of amino acids (map01230); Biosynthesis of secondary metabolites (map01110); Carbon metabolism (map01200); Fructose and mannose metabolism (map00051); Galactose metabolism (map00052); glycolysis; Glycolysis / Gluconeogenesis (map00010); Methane metabolism (map00680); Microbial metabolism in diverse environments (map01120); Pentose phosphate pathway (map00030); RNA degradation (map03018)

Gene Ontology
Biological process: fructose 6-phosphate metabolic process
Cellular component: cytoplasm
Molecular function: metal ion binding; ATP binding; 6-phosphofructokinase activity

References
PMID 16636287